EC 1.3.3.6: acyl-CoA oxidase (BRENDA) (part 5 of 6)

Molecular weight:
- 100000 Da (gel filtration); Glutamicibacter nicotianae [Sztajer 1993]
- 136000 Da (gel filtration); Rattus norvegicus [Inestrosa 1980]
- 139000 Da (noninducible trihydroxycoprostanoyl-CoA oxidase); Rattus norvegicus [Schepers 1990]
- 139000 Da (sedimentation equilibrium method); Rattus norvegicus [Osumi 1980]
- 140000 Da (native AtACX1 and AtACX2, and recombinant AtACX1, gel filtration); Arabidopsis thaliana [Hooks 1999]
- 145000 Da (inducible fatty acyl-CoA oxidase, gel filtration); Rattus norvegicus [Schepers 1990]
- 15000 Da (? * 15000, isoform SCOX, labile multimeric structure, SDS-PAGE); Zea mays [Hooks 1996]
- 150000 Da; Arabidopsis thaliana [Arent 2008]
- 150000 Da (gel filtration); Cucumis sativus [Kirsch 1986]
- 160000 Da (native-PAGE); Paenarthrobacter ureafaciens [Bakke 2007]
- 180000 Da (SDS-PAGE, recombinant enzyme); Paenarthrobacter ureafaciens [Bakke 2007]
- 188000 Da (ACX4); Arabidopsis thaliana [Arent 2008]
- 190000 Da (gel filtration); Paenarthrobacter ureafaciens [Bakke 2007]
- 190000 Da (gel filtration, recombinant enzyme); Paenarthrobacter ureafaciens [Bakke 2007]
- 21000 Da (? * 51000 + ? * 21000, recombinant enzyme, SDS-PAGE); Homo sapiens [Chu 1995]
- 22000 Da (2 * 45000 + 2 * 22000, SDS-PAGE); Rattus norvegicus [Inestrosa 1980]
- 22500 Da (? * 52000 + ? * 22500, liver, SDS-PAGE, inducible fatty acyl-CoA oxidase); Rattus norvegicus [Schepers 1990]
- 427000 Da (noninducible fatty acyl-CoA oxidase, gel filtration); Rattus norvegicus [Schepers 1990]
- 45000 Da (2 * 45000 + 2 * 22000, SDS-PAGE); Rattus norvegicus [Inestrosa 1980]
- 45000 Da (SDS-PAGE); Rattus norvegicus [Zeng 2007]
- 47000 Da (4 * 47000, ACX4); Arabidopsis thaliana [Arent 2008]
- 50000 Da (2 * 50000, SDS-PAGE); Glutamicibacter nicotianae [Sztajer 1993]
- 51000 Da (? * 51000 + ? * 21000, recombinant enzyme, SDS-PAGE); Homo sapiens [Chu 1995]
- 52000 Da (? * 52000 + ? * 22500, liver, SDS-PAGE, inducible fatty acyl-CoA oxidase); Rattus norvegicus [Schepers 1990]
- 552000 Da (ultracentrifugation); Candida tropicalis [Coudron 1983]
- 60000 Da (isoform SCOX, gel filtration); Zea mays [Hooks 1996]
- 600000 Da (sedimentation equilibrium); Candida tropicalis [Shimizu 1979]
- 62000 Da (isoform MCOX, gel filtration); Zea mays [Hooks 1996]
- 660000 Da (recombinant AtACX2, aggregation in E. coli, gel filtration); Arabidopsis thaliana [Hooks 1999]
- 69000 Da (6 * 69000, liver, SDS-PAGE, noninducible trihydroxyprostanoyl-CoA oxidase); Rattus norvegicus [Schepers 1990]
- 71000 Da (2 * 71000, liver, SDS-PAGE, noninducible fatty acyl-CoA oxidase); Rattus norvegicus [Schepers 1990]
- 72000 Da (2 * 72000, SDS-PAGE); Cucumis sativus [Kirsch 1986]
- 72000 Da (Western blot analysis); Spraguea lophii [Findley 2005]
- 72000 Da (x * 72000, SDS-PAGE); Homo sapiens [Ferdinandusse 2010]
- 72100 Da (8 * 72100, SDS-PAGE); Candida tropicalis [Coudron 1983]
- 73000 Da (? * 73000, SDS-PAGE and sequence determination); Cucurbita sp. [Hayashi 1998]
- 74300 Da (2 * 74300, AtACX1 and AtACX2, sequence determination); Arabidopsis thaliana [Hooks 1999]
- 75000 Da (2 * 75000); Arabidopsis thaliana [Arent 2008]
- 75000 Da (2 * 75000, SDS-PAGE); Paenarthrobacter ureafaciens [Bakke 2007]
- 75000 Da (8 * 75000, SDS-PAGE); Candida tropicalis [Shimizu 1979, Jiang 1983]
- 76400 Da (predicted); Arthrobacter sp. [Bakke 2007]
- 76500 Da (predicted from amino acid sequence); Paenarthrobacter ureafaciens [Bakke 2007]
- 81000 Da (isoform ACOX1a and ACOX1b, SDS-PAGE); Homo sapiens [Oaxaca-Castillo 2007]
- 95000 Da (2 * 95000, gel filtration); Paenarthrobacter ureafaciens [Bakke 2007]

pH optimum:
- 7.4 (assay at); Rattus norvegicus [Zeng 2017]
- 7.4 (recombinant enzyme); Yarrowia lipolytica [Luo 2000]
- 7.5; Paenarthrobacter ureafaciens, Haemonchus contortus [Bakke 2007, Shi 2021]
- 7.5-8.5 (optimal palmitoyl-CoA oxidase activity for ACOX1b); Homo sapiens [Oaxaca-Castillo 2007]
- 7.6 (assay at); Prunus persica [Zhang 2017]
- 8; Rattus norvegicus, Candida tropicalis [Osumi 1980, Shimizu 1979]
- 8.3-8.5; Cucumis sativus [Kirsch 1986]
- 8.3-8.6 (isozyme SCOX); Zea mays [Hooks 1996]
- 8.5 (optimal palmitoyl-CoA oxidase activity for ACOX1a); Homo sapiens [Oaxaca-Castillo 2007]
- 8.6 (isozyme MCOX); Zea mays [Hooks 1996]

pH range:
- 6.5-9; Beauveria bassiana [Alconada 2006]
- 7-10 (pH 7: about 30% of activity maximum, pH 10: about 5% of activity maximum, inactive below pH 6.5); Rattus norvegicus [Osumi 1980]
- 7.2-9.3 (both isoforms); Zea mays [Hooks 1996]

Temperature optimum:
- 22 °C (assay at room temperature); Prunus persica [Zhang 2017]
- 25 °C (assay at); Rattus norvegicus [Chu 1994, Zeng 2008, Zeng 2017]
- 28-38 °C (recombinant enzyme); Yarrowia lipolytica [Luo 2000]
- 37 °C; Paenarthrobacter ureafaciens [Bakke 2007]
- 37 °C (assay at); Rattus norvegicus, Phanerodontia chrysosporium [Reubsaet 1988, Greene 1984]
- 37 °C (isoform ACOX-1.1); Haemonchus contortus [Shi 2021]
- 37.5 °C (the ACOX1b isoform has a maximum specific activity around 37.5°C); Homo sapiens [Oaxaca-Castillo 2007]
- 40 °C (the maximum specific activity for ACOX1a is obtained at 40°C); Homo sapiens [Oaxaca-Castillo 2007]
- 42 °C (isoforms ACOX-1.2 and ACOX-1.3); Haemonchus contortus [Shi 2021]
- 50 °C; Candida tropicalis [Shimizu 1979]

Temperature range:
- 5-55 °C (recombinant enzyme, at 5°C, 21% activity, at 55°C, 78% activity); Yarrowia lipolytica [Luo 2000]

pH stability:
- between 6.57.5 at 37°C; Paenarthrobacter ureafaciens [Bakke 2007]
- 5.5-9 (35°C, 60 min); Candida tropicalis [Shimizu 1979]
- 6.5-7.5 (at 37°C); Paenarthrobacter ureafaciens [Bakke 2007]
- 7-9 (stable for 120 min); Beauveria bassiana [Alconada 2006]

Thermal stability:
- FAD enhances thermal stability; Glutamicibacter nicotianae [Sztajer 1993]
- 30-40 °C (stable for 120 min); Beauveria bassiana [Alconada 2006]
- 37.5-70 °C (the ACOX1b isoform retains 57% of its specific activity at 50°C and is more resistant to heat denaturation than ACOX1a since it conserves 30% of its specific activity after treatment at 50°C, the isoform shows 70% specific activity at 37.5°C); Homo sapiens [Oaxaca-Castillo 2007]
- 50 °C (10 min); Candida tropicalis [Shimizu 1979]
- 50 °C (the specific activity of isoform ACOX1a drops to zero at 50°C); Homo sapiens [Oaxaca-Castillo 2007]
- 60 °C (30 min, with butyryl-CoA and FAD, 50% loss of activity); Glutamicibacter nicotianae [Sztajer 1993]
- 60 °C (30 min, with butyryl-CoA, without FAD, 85% loss of activity); Glutamicibacter nicotianae [Sztajer 1993]
- 65 °C (10 min, complete inactivation); Candida tropicalis [Shimizu 1979]

Stability:
- dialysis, 4°C, 24 h, 80% loss of activity; Cucumis sativus [Kirsch 1986]
- stabilization with benzoate necessary for purification of the holoenzyme; Rattus norvegicus [Inestrosa 1980]

Storage:
- -20°C; Arabidopsis thaliana [Mackenzie 2006]
- -20°C, 25% glycerol, 8 months; Candida tropicalis [Coudron 1983]
- -20°C, for at least 1 month; Rattus norvegicus [Osumi 1980]
- -20°C, pH 7.4, 2 months; Candida tropicalis [Jiang 1983]
- -20°C, potassium phosphate buffer, pH 7.0; Paenarthrobacter ureafaciens [Bakke 2007]
- -30°C, 35% glycerol (v/v), at least 1 month; Yarrowia lipolytica [Luo 2000]
- -30°C, in presence of 35% v/v glycerol, stable for at least 1 year; Yarrowia lipolytica [Luo 2002]
- -80°C, wild-type enzyme and mutant enzymes E421D, E421A, E421Q and E421G are stable for 3 months; Rattus norvegicus [Zeng 2004]
- 37°C, 0.2 M potassium phosphate (pH 7.5) containing 0.1 M FAD, 4 h, less than 10% loss of activity; Paenarthrobacter ureafaciens [Bakke 2007]
- 4°C, His-tagged enzyme is stable for 1 week; Rattus norvegicus [Zeng 2004]
- 4°C, pH 7.4, 2 months, 20% loss of activity; Candida tropicalis [Jiang 1983]
- frozen, 10% sucrose, several weeks; Cucumis sativus [Kirsch 1986]

Crystal structure:
- at 5°C from a 30% saturated ammonium sulfate solution, yellow rod-shaped crystals; Candida tropicalis [Shimizu 1979]
- by the hanging drop vapor diffusion technique, ACX4-acetoacetyl-CoA crystals to 2.7 A resolution, of His-tagged ACX4 to 3.9 A resolution; Arabidopsis thaliana [Mackenzie 2006]
- cocrystallization of ACO-II with lauroyl-CoA by the hanging-drop vapor-diffusion method under oil, to 2.07 A resolution; Rattus norvegicus [Tokuoka 2006]
- hanging drop vapor diffusion method, using 12% (w/v) PEG3350, 0.2 M sodium citrate pH 5.0, and 2% (v/v) tacsimate pH 5.0; Yarrowia lipolytica [Kim 2018a]
- hanging drop vapor diffusion method, using 25% (w/v) pentaerythritol propoxylate, 0.2 M potassium chloride, and 0.05 M HEPES (pH 6.5); Yarrowia lipolytica [Kim 2018b]
- hanging-drop vapor-diffusion method, crystals belong to the orthorhombic space group P2(1)2(1)2(1) with unit cell dimensions, a = 85.6 A, b = 117.0 A, c = 1313.3 A; Arabidopsis thaliana [Pedersen 2005]
- hanging-drop vapour-diffusion method, the crystals diffract to 2.0 A using synchrotron radiation, have unit-cell parameters a = 85.2, b = 118.0, c = 131.0 A, alpha = beta = gamma = 90 and show P2(1)2(1)2(1) symmetry; Arabidopsis thaliana [Pedersen 2004]
- native ACO-II, hanging-drop vapor-diffusion method with 3% (w/v) polyethylene glycol 20000 as precipitant in 20 mM potassium phosphate, pH 7.4; Rattus norvegicus [Nakajima 2002]
- to 2.74 A resolution by vapor diffusion hanging-drop method, unusual packing arrangement of the tomato AXC1 enzyme as compared to other ACX enzymes, three monomers of ACX1 are present in the asymmetric unit; Solanum lycopersicum [Powers 2006]
- X-ray structure analysis; Rattus norvegicus [Nakajima 2002]

Cloning:
- ACO-I and ACO-II; Rattus norvegicus [Tamaoki 1997]
- ACOX-1, quantitative RT-PCR expression analysis, Comparison of ascaroside production and expression levels of acyl-CoA oxidase genes under different conditions, overview; Caenorhabditis elegans [Zhang 2015]
- ACOX-2, quantitative RT-PCR expression analysis, Comparison of ascaroside production and expression levels of acyl-CoA oxidase genes under different conditions, overview; Caenorhabditis elegans [Zhang 2015]
- ACOX-3, quantitative RT-PCR expression analysis, Comparison of ascaroside production and expression levels of acyl-CoA oxidase genes under different conditions, overview; Caenorhabditis elegans [Zhang 2015]
- cloned into a bacterial expression vector pLM1 with six continous His codons attached to the 5' end of the gene, overexpression of wild-type ands mutant enzymes E421D, E421A, E421Q and E421G in Escherichia coli; Rattus norvegicus [Zeng 2004]
- expressed in Escherichia coli; Rattus norvegicus [Tokuoka 2006]
- expressed in Escherichia coli BL21 cells; Camellia sinensis [Xin 2019]
- expressed in Escherichia coli BL21(DE3) cells; Rattus norvegicus, Yarrowia lipolytica [Zeng 2007, Deng 2018, Kim 2018a, Kim 2018b]
- expressed in Escherichia coli JM109 cells; Paenarthrobacter ureafaciens [Bakke 2007]
- expressed in Escherichia coli strains BL21 and C41, and in COS-7 cells (His-tagged enzyme); Homo sapiens [Oaxaca-Castillo 2007]
- expressed in in HEK293T cells and Saccharomyces cerevisiae; Haemonchus contortus [Shi 2021]
- expressed in Saccharomyces cerevisiae; Homo sapiens [Ferdinandusse 2018]
- expression as His-tagged protein in Spodoptera frugiperda cells via infection with Baculovirus; Homo sapiens [Chu 1995]
- expression in COS-7 cells; Phascolarctos cinereus [Ngo 2003b]
- expression in Escherichia coli; Candida tropicalis, Rattus norvegicus [Rachubinski 1985, Osumi 1984, Nakajima 2002, Tamaoki 1997]
- expression in Escherichia coli as an active, N-terminal tagged His6 fusion protein; Yarrowia lipolytica [Luo 2002]
- expression in Escherichia coli BL 21; Arabidopsis thaliana [Pedersen 2004]
- expression in Escherichia coli of 2 genes: ACX1.1 and ACX1.2, sequence comparison with other species; Glycine max [Agarwal 2001]
- expression in Escherichia coli of His-tagged proteins: AtSACX, AtACX1, and AtACX3, sequence analysis also with AtACX2; Arabidopsis thaliana [Froman 2000]
- expression of AtACX1 and AtACX2 in Escherichia coli; Arabidopsis thaliana [Hooks 1999]
- expression of His-tagged enzyme in Escherichia coli; Yarrowia lipolytica [Luo 2000]
- expression of human ACOX1b isoform in a mouse ACOX1b mutant can reverse the null phenotype, overview; Homo sapiens [Vluggens 2010]
- gene ACX1, real-time quantitative PCR enzyme expression analysis in fruit from the different cultivars, recombinant expression of His-tagged enzyme in from vector pET32a in Escherichia coli; Prunus persica [Zhang 2017]
- gene aoxA, seuence comparisons, recombinant expression from plasmid in Aspergillus nidulans strain MH11036, complementation of enzyme deficient aoxADELTA strain MH11074, expression as GFP-tagged enzyme showing PexE-dependent peroxisomal localisation; Aspergillus nidulans [Reiser 2010]
- gene Cre05.g232002 or CrACX2, screening of a Chlamydomonas insertional mutant library identifies a strain strongly impaired in oil remobilization and defective in Cre05.g232002 (CrACX2), recombinant expression of CrACX2 in Escherichia coli. Overexpression of GFP-tagged enzyme in Chlamydomonas reinhardtii peroxisomes; Chlamydomonas reinhardtii [Kong 2017]
- genes POX1-POX6, heterologous co-expression of the different isozymes with polyhydroxyalkanoate synthase (phaC) of Pseudomonas aeruginosa in Yarrowia lipolytica strains, subcloning in Escherichia coli; Yarrowia lipolytica [Haddouche 2010]
- His-tagged; Rattus norvegicus [Zeng 2006]
- into the pET24 vector and transformed into Escherichia coli BL21(DE3); Arabidopsis thaliana [Mackenzie 2006]
- into vector pTZ18R; Rattus norvegicus [Kim 2005]
- into vector pUTE300, expression in Escherichia coli JM109; Paenarthrobacter ureafaciens, Arthrobacter sp. [Bakke 2007]
- overexpression in Escherichia coli; Hordeum vulgare [Grossi 2003]
- plant anti-sense constructs, investigation of substrate specificities and regulation; Arabidopsis thaliana [Hooks 1999]
- SCOX expression analysis in peroxisomal acyl-coenzyme A oxidase deficiency patients, overview; Homo sapiens [Ferdinandusse 2010]
- sequence analysis; Candida maltosa, Cucurbita sp. [Hill 1988, Hayashi 1998]
- sequence analysis and regulation; Saccharomyces cerevisiae [Small 1997]
- sequence analysis, expression analysis during development; Mus musculus [Nohammer 2000]
- transformed SK32 cells stably expressing one of the wild type Pex5p isoforms, Pex5pM and S restore the processing of Aox, but Pex5pL does not; Cricetulus griseus [Ito 2005]

Purification:
- ACO-i and ACO-II, recombinant from Escherichia coli; Rattus norvegicus [Tamaoki 1997]
- both isoforms; Zea mays [Hooks 1996]
- by gel filtration; Paenarthrobacter ureafaciens [Bakke 2007]
- by gel filtration and anion exchange chromatography; Arabidopsis thaliana [Mackenzie 2006]
- HisTrap chelating metal-affinity column chromatography; Rattus norvegicus [Deng 2018]
- holo- and apoenzyme; Rattus norvegicus [Inestrosa 1980]
- native and recombinant ACO-II from Escherichia coli; Rattus norvegicus [Nakajima 2002]
- Ni-NTA agarose column chromatography and Superdex 200 gel filtration; Yarrowia lipolytica [Kim 2018a, Kim 2018b]
- Ni-NTA column chromatography; Homo sapiens [Oaxaca-Castillo 2007]
- Ni2+-affinity column chromatography; Camellia sinensis [Xin 2019]
- nickel metal-affinity resin column chromatography; Rattus norvegicus [Zeng 2007]
- partially; Rattus norvegicus, Homo sapiens, Cucurbita sp. [Osumi 1978, Bronfman 1984, Hayashi 1998]
- Q-Sepharose column chromatography and CM-Sepharose column chromatography; Paenarthrobacter ureafaciens [Bakke 2007]
- recombinant from Escherichia coli; Arabidopsis thaliana [Froman 2000]
- recombinant from Escherichia coli, His-tagged; Yarrowia lipolytica [Luo 2000]
- recombinant His-tagged enzyme from Escherichia coli by nickel affinity chromatography; Prunus persica [Zhang 2017]
- recombinant His-tagged from Spodoptera frugiperda cells; Homo sapiens [Chu 1995]
- to homogeneity; Solanum lycopersicum [Powers 2006]

Application:
- ACOX1 alternative splicing isoforms play a key conserved role in the vertebrate fatty acid metabolism, tissue-specific modulation of ACOX1 activity by exchanging exon 3 duplicated isoforms containing amino acid sequences that are potentially implicated in fatty acyl chain specificity; Danio rerio [Morais 2007]
- inability of ACX1, ACX3, and ACX4 to fully compensate for one another in indole-3-butyric acid-mediated root elongation inhibition and ability of ACX2 and ACX5 to contribute to indole-3-butyric acid response suggests that indole-3-butyric acid-response defects in acx mutants may reflect indirect blocks in peroxisomal metabolism and indole-3-butyric acid beta-oxidation, rather than direct enzymatic activity of ACX isozymes on indole-3-butyric acid-CoA; Arabidopsis thaliana [Adham 2005]
- isomerase activity of rat peroxisomal acyl-CoA oxidase I, is probably due to a spontaneous process driven by thermodynamic equilibrium with formation of a conjugated structure after deprotonation of substrate alpha-proton; Rattus norvegicus [Zeng 2006]
- nervonic acid is discharged from the spore into the external medium during firing along with the catalase and ACOX enzymes; Spraguea lophii [Findley 2005]
- novel Pex5pM is functional and a seven amino acids-insertion, which is present in the L isoform but absent in the M isoform, plays some role in the process of maturation of Aox; Cricetulus griseus [Ito 2005]
- solvent-accessible acyl binding pocket is not required for oxygen reactivity, the oligomeric state plays a role in substrate pocket architecture but is not linked to oxygen reactivity; Arabidopsis thaliana [Mackenzie 2006]
- three distinct ACX genes, ACX1 is upregulated by wounding, both locally and systemically, ACX1 may play a role in the synthesis of jasmonic acid in response to wounding; Oryza sativa [Kim 2007]
- three distinct ACX genes, expression of ACX2 remains unchanged by wounding, ACX2 may be involved in providing germinating seeds with sugar and energy; Oryza sativa [Kim 2007]
- three distinct ACX genes, expression of ACX3 remains unchanged by wounding; Oryza sativa [Kim 2007]
- analysis (amperometric propionate sensor); Arabidopsis thaliana [Sode 2008]
- analysis (useful for the determination of free fatty acids); Paenarthrobacter ureafaciens [Bakke 2007]
- biotechnology (potential depolluting agent by degradation of oils); Yarrowia lipolytica [Luo 2000]
- biotechnology (several biotechnological applications: production of metabolites, such as citrate, secretion of proteins, degradation of fatty acids); Yarrowia lipolytica [Luo 2000]
- degradation (ACO activity in Beauveria bassiana depends on the carbon source used for growth and the chain length of the substrate utilized for the oxidation reaction); Beauveria bassiana [Alconada 2006]
- medicine (ACOX1 is a rate-limiting enzyme in peroxisomal fatty acids beta-oxidation and its deficiency is associated with a lethal, autosomal recessive disease, called pseudoneonatal-adrenoleukodystrophy); Homo sapiens [Oaxaca-Castillo 2007]
- medicine (AOX activity is negatively correlated with postprandial triacylglycerol levels); Rattus norvegicus [Kim 2005]
- medicine (inhibition of ACOX1 is an effective approach for the treatment of high fat diet or obesity-induced metabolic diseases by improving mitochondrial lipid and reactive oxygen species metabolism); Rattus norvegicus [Zeng 2017]
- nutrition (engineering of plants with increased content of monocarboxylic fatty acids in this essential oil crop by enzyme overexpression); Brassica napus [Froman 2000]
- nutrition (inhibition of ACOX1 is an effective approach for the treatment of high fat diet or obesity-induced metabolic diseases by improving mitochondrial lipid and reactive oxygen species metabolism); Rattus norvegicus [Zeng 2017]

References:
[Rachubinski 1985] Rachubinski, R.A.; Fujiki, Y.; Lazarow, P.B. Cloning of cDNA coding for peroxisomal acyl-CoA oxidase from the yeast Candida tropicalis pK233 (1985), Proc. Natl. Acad. Sci. USA, 82, 3973-3977.
[Osumi 1984] Osumi, T.; Ozasa, H.; Hashimoto, T. Molecular cloning of cDNA for rat acyl-CoA oxidase (1984), J. Biol. Chem., 259, 2031-2034.
[Osumi 1980] Osumi, T.; Hashimoto, T.; Ui, N. Purification and properties of acyl-CoA oxidase from rat liver (1980), J. Biochem., 87, 1735-1746.
[Reubsaet 1988] Reubsaet, F.A.G.; Veerkamp, J.H.; Bukkens, S.G.F.; Trijbels, J.M.F.; Monnens, L.A.H. Acyl-CoA oxidase activity and peroxisomal fatty acid oxidation in rat tissues (1988), Biochim. Biophys. Acta, 958, 434-442.
[Inestrosa 1980] Inestrosa, N.C.; Bronfman, M.; Leighton, F. Purification of the peroxisomal fatty acyl-CoA oxidase from rat liver (1980), Biochem. Biophys. Res. Commun., 95, 7-12.
[Osumi 1978] Osumi, T.; Hashimoto, T. Acyl-CoA oxidase of rat liver: a new enzyme for fatty acid oxidation (1978), Biochem. Biophys. Res. Commun., 83, 479-485.
[Schepers 1990] Schepers, L.; Van Veldhoven, P.P.; Casteels, M.; Eyssen, H.J.; Mannaerts, G.P. Presence of three acyl-CoA oxidases in rat liver peroxisomes. An inducible fatty acyl-CoA oxidase, a noninducible fatty acyl-CoA oxidase, and a noninducible trihydroxycoprostanoyl-CoA oxidase (1990), J. Biol. Chem., 265, 5242-5246.
[Bronfman 1984] Bronfman, M.; Inestrosa, N.C.; Nervi, F.O.; Leighton, F. Acyl-CoA synthetase and the peroxisomal enzymes of beta-oxidation in human liver. Quantitative analysis of their subcellular localization (1984), Biochem. J., 224, 709-720.
[Shimizu 1979] Shimizu, S.; Yasui, K.; Tani, Y.; Yamada, H. Acyl-CoA oxidase from Candida tropicalis (1979), Biochem. Biophys. Res. Commun., 91, 108-113.
[Jiang 1983] Jiang, Z.; Thorpe, C. Acyl-CoA oxidase from Candida tropicalis (1983), Biochemistry, 22, 3752-3758.
[Coudron 1983] Coudron, P.E.; Frerman, F.E.; Schowalter, D.B. Chemical and catalytic properties of the peroxisomal acyl-coenzyme A oxidase from Candida tropicalis (1983), Arch. Biochem. Biophys., 226, 324-336.
[Hill 1988] Hill, D.E.; Boulay, R.; Rogers, D. Complete nucleotide sequence of the peroxisomal acyl CoA oxidase from the alkane-utilizing yeast Candida maltosa (1988), Nucleic Acids Res., 16, 365-366.
[Greene 1984] Greene, R.V.; Gould, J.M. Fatty acyl-coenzyme A oxidase activity and H2O2 production in Phanerochaete chrysosporium mycelia (1984), Biochem. Biophys. Res. Commun., 118, 437-443.
[Kirsch 1986] Kirsch, T.; Löffler, H.G.; Kindl, H. Plant acyl-CoA oxidase. Purification, characterization, and monomeric apoprotein (1986), J. Biol. Chem., 261, 8570-8575.
[Sztajer 1993] Sztajer, H.; Wagner, G.; Schmid, R.D. Bacterial short-chain acyl-CoA oxidase: production, purification and characterization (1993), Appl. Microbiol. Biotechnol., 39, 708-713.
[Small 1997] Small, G.M.; Karpichev, I.V.; Luo, Y. Regulation of peroxisomal fatty acyl-CoA oxidase in the yeast Saccharomyces cerevisiae (1997), Adv. Exp. Med. Biol., 422, 157-166.
[Hayashi 1998] Hayashi, H.; De Bellis, L.; Yamaguchi, K.; Kato, A.; Hayashi, M.; Nishimura, M. Molecular characterization of a glyoxysomal long chain acyl-CoA oxidase that is synthesized as a precursor of higher molecular mass in pumpkin (1998), J. Biol. Chem., 273, 8301-8307.
[Chu 1995] Chu, R.; Varanasi, U.; Chu, S.; Lin, Y.; Usuda, N.; Rao, M.S.; Reddy, J.K. Overexpression and characterization of the human peroxisomal acyl-CoA oxidase in insect cells (1995), J. Biol. Chem., 270, 4908-4915.
[Agarwal 2001] Agarwal, A.K.; Qi, Y.; Bhat, D.G.; Woerner, B.M.; Brown, S.M. Gene isolation and characterization of two acyl CoA oxidases from soybean with broad substrate specificities and enhanced expression in the growing seedling axis (2001), Plant Mol. Biol., 47, 519-531.
[Froman 2000] Froman, B.E.; Edwards, P.C.; Bursch, A.G.; Dehesh, K. ACX3, a novel medium-chain acyl-coenzyme A oxidase from Arabidopsis (2000), Plant Physiol., 123, 733-741.
[Luo 2000] Luo, Y.S.; Wang, H.J.; Gopalan, K.V.; Srivastava, D.K.; Nicaud, J.M.; Chardot, T. Purification and characterization of the recombinant form of acyl CoA oxidase 3 from the yeast Yarrowia lipolytica (2000), Arch. Biochem. Biophys., 384, 1-8.
[Nakajima 2002] Nakajima, Y.; Miyahara, I.; Hirotsu, K.; Nishina, Y.; Shiga, K.; Setoyama, C.; Tamaoki, H.; Miura, R. Three-dimensional structure of the flavoenzyme acyl-CoA oxidase-II from rat liver, the peroxisomal counterpart of mitochondrial acyl-CoA dehydrogenase (2002), J. Biochem., 131, 365-374.
[Tamaoki 1997] Tamaoki, H.; Setoyama, C.; Miura, R.; Hazekawa, I.; Nishina, Y.; Shiga, K. Spectroscopic studies of rat liver acyl-CoA oxidase with reference to recognition and activation of substrate (1997), J. Biochem., 121, 1139-1146.
[Hooks 1996] Hooks, M.A.; Bode, K.; Couee, I. Higher-plant medium- and short-chain acyl-CoA oxidases: identification, purification and characterization of two novel enzymes of eukaryotic peroxisomal.beta-oxidation (1996), Biochem. J., 320, 607-614.
[Hooks 1999] Hooks, M.A.; Kellas, F.; Graham, I.A. Long-chain acyl-CoA oxidases of Arabidopsis (1999), Plant J., 20, 1-13.
[Chu 1994] Chu, C.; Mao, L.F.; Schulz, H. Estimation of peroxisomal.beta-oxidation in rat heart by a direct assay of acyl-CoA oxidase (1994), Biochem. J., 302, 23-29.
[Nohammer 2000] Nohammer, C.; El-Shabrawi, Y.; Schauer, S.; Hiden, M.; Berger, J.; Forss-Petter, S.; Winter, E.; Eferl, R.; Zechner, R.; Hoefler, G. cDNA cloning and analysis of tissue-specific expression of mouse peroxisomal straight-chain acyl-CoA oxidase (2000), Eur. J. Biochem., 267, 1254-1260.
[Pedersen 2004] Pedersen, L.; Henriksen, A. Expression, purification and crystallization of two peroxisomal acyl-CoA oxidases from Arabidopsis thaliana (2004), Acta Crystallogr. Sect. D, 60, 1125-1128.
[Luo 2002] Luo, Y.S.; Nicaud, J.M.; Van Veldhoven, P.P.; Chardot, T. The acyl-CoA oxidases from the yeast Yarrowia lipolytica: characterization of Aox2p (2002), Arch. Biochem. Biophys., 407, 32-38.
[Ngo 2003b] Ngo, S.N.; McKinnon, R.A.; Stupans, I. Identification and cloning of two forms of liver peroxisomal fatty acyl CoA oxidase from the koala (Phascolarctos cinereus) (2003), Gene, 309, 91-99.
[Pedersen 2005] Pedersen, L.; Henriksen, A. Acyl-CoA oxidase 1 from Arabidopsis thaliana. Structure of a key enzyme in plant lipid metabolism (2005), J. Mol. Biol., 345, 487-500.
[Grossi 2003] Grossi, M.; Giuntini, P.; Mazzucotelli, E.; Crosatti, C.; Pisteli, L.; De Bellis, L.; Alpi, A.; Stanca, A.M.; Cattivelli, L. Cloning and characterization of barley long chain acyl-CoA oxidase and its possible regulation by glucose (2003), Physiol. Plant., 117, 22-32.
[Zeng 2004] Zeng, J.; Li, D. Expression and purification of his-tagged rat peroxisomal acyl-CoA oxidase I wild-type and E421 mutant proteins (2004), Protein Expr. Purif., 38, 153-160.
[Powers 2006] Powers, R.A.; Rife, C.L.; Schilmiller, A.L.; Howe, G.A.; Garavito, R.M. Structure determination and analysis of acyl-CoA oxidase (ACX1) from tomato (2006), Acta Crystallogr. Sect. D, D62, 683-686.
[Zeng 2006] Zeng, J.; Deng, G.; Li, D. Intrinsic enoyl-CoA isomerase activity of rat acyl-CoA oxidase I (2006), Biochim. Biophys. Acta, 1760, 78-85.
[Bakke 2007] Bakke, M.; Setoyama, C.; Miura, R.; Kajiyama, N. N-Ethylmaleimide-resistant acyl-coenzyme A oxidase from Arthrobacter ureafaciens NBRC 12140: Molecular cloning, gene expression and characterization of the recombinant enzyme (2007), Biochim. Biophys. Acta, 1774, 65-71.
[Findley 2005] Findley, A.M.; Weidner, E.H.; Carman, K.R.; Xu, Z.; Godbar, J.S. Role of the posterior vacuole in Spraguea lophii (Microsporidia) spore hatching (2005), Folia Parasitol., 52, 111-117.
[Alconada 2006] Alconada, T.M.; Juarez, M.P. Acyl-CoA oxidase activity from Beauveria bassiana, an entomopathogenic fungus (2006), J. Basic Microbiol., 46, 435-443.
[Ito 2005] Ito, R.; Morita, M.; Takahashi, N.; Shimozawa, N.; Usuda, N.; Imanaka, T.; Ito, M. Identification of Pex5pM, and retarded maturation of 3-ketoacyl-CoA thiolase and acyl-CoA Oxidase in CHO cells expressing mutant Pex5p isoforms (2005), J. Biochem., 138, 781-790.
[Tokuoka 2006] Tokuoka, K.; Nakajima, Y.; Hirotsu, K.; Miyahara, I.; Nishina, Y.; Shiga, K.; Tamaoki, H.; Setoyama, C.; Tojo, H.; Miura, R. Three-dimensional structure of rat-liver acyl-CoA oxidase in complex with a fatty acid: insights into substrate-recognition and reactivity toward molecular oxygen (2006), J. Biochem., 139, 789-795.
[Mackenzie 2006] Mackenzie, J.; Pedersen, L.; Arent, S.; Henriksen, A. Controlling electron transfer in acyl-CoA oxidases and dehydrogenases (2006), J. Biol. Chem., 281, 31012-31020.
[Kim 2007] Kim, M.C.; Kim, T.H.; Park, J.H.; Moon, B.Y.; Lee, C.H.; Cho, S.H. Expression of rice acyl-CoA oxidase isoenzymes in response to wounding (2007), J. Plant Physiol., 164, 665-668.
[Kim 2005] Kim, H.K.; Choi, H. Stimulation of acyl-CoA oxidase by alpha-linolenic acid-rich perilla oil lowers plasma triacylglycerol level in rats (2005), Life Sci., 77, 1293-1306.
[Morais 2007] Morais, S.; Knoll-Gellida, A.; Andre, M.; Barthe, C.; Babin, P.J. Conserved expression of alternative splicing variants of peroxisomal acyl-CoA oxidase 1 in vertebrates and developmental and nutritional regulation in fish (2007), Physiol. Genomics, 28, 239-252.
[Adham 2005] Adham, A.R.; Zolman, B.K.; Millius, A.; Bartel, B. Mutations in Arabidopsis acyl-CoA oxidase genes reveal distinct and overlapping roles in beta-oxidation (2005), Plant J., 41, 859-874.
[Oaxaca-Castillo 2007] Oaxaca-Castillo, D.; Andreoletti, P.; Vluggens, A.; Yu, S.; van Veldhoven, P.P.; Reddy, J.K.; Cherkaoui-Malki, M. Biochemical characterization of two functional human liver acyl-CoA oxidase isoforms 1a and 1b encoded by a single gene (2007), Biochem. Biophys. Res. Commun., 360, 314-319.
[Zeng 2007] Zeng, J.; Liu, Y.; Wu, L.; Li, D. Mutation of Tyr375 to Lys375 allows medium-chain acyl-CoA dehydrogenase to acquire acyl-CoA oxidase activity (2007), Biochim. Biophys. Acta, 1774, 1628-1634.
[Arent 2008] Arent, S.; Pye, V.E.; Henriksen, A. Structure and function of plant acyl-CoA oxidases (2008), Plant Physiol. Biochem., 46, 292-301.
[Sode 2008] Sode, K.; Tsugawa, W.; Aoyagi, M.; Rajashekhara, E.; Watanabe, K. Propionate sensor using coenzyme-A transferase and acyl-CoA oxidase (2008), Protein Pept. Lett., 15, 779-781.
[Zeng 2008] Zeng, J.; Wu, L.; Zhang, X.; Liu, Y.; Deng, G.; Li, D. Oct-2-en-4-ynoyl-CoA as a specific inhibitor of acyl-CoA oxidase (2008), Org. Lett., 10, 4287-4290.
[Ferdinandusse 2010] Ferdinandusse, S.; Barker, S.; Lachlan, K.; Duran, M.; Waterham, H.; Wanders, R.; Hammans, S. Adult peroxisomal acyl-coenzyme A oxidase deficiency with cerebellar and brainstem atrophy (2010), J. Neurol. Neurosurg. Psychiatry, 81, 310-312.
[Vluggens 2010] Vluggens, A.; Andreoletti, P.; Viswakarma, N.; Jia, Y.; Matsumoto, K.; Kulik, W.; Khan, M.; Huang, J.; Guo, D.; Yu, S.; Sarkar, J.; Singh, I.; Rao, M.S.; Wanders, R.J.; Reddy, J.K.; Cherkaoui-Malki, M. Reversal of mouse acyl-CoA oxidase 1 (ACOX1) null phenotype by human ACOX1b isoform [corrected] (2010), Lab. Invest., 90, 696-708.
[Reiser 2010] Reiser, K.; Davis, M.A.; Hynes, M.J. AoxA is a major peroxisomal long chain fatty acyl-CoA oxidase required for beta-oxidation in A. nidulans (2010), Curr. Genet., 56, 139-150.
[Haddouche 2010] Haddouche, R.; Delessert, S.; Sabirova, J.; Neuveglise, C.; Poirier, Y.; Nicaud, J.M. Roles of multiple acyl-CoA oxidases in the routing of carbon flow towards beta-oxidation and polyhydroxyalkanoate biosynthesis in Yarrowia lipolytica (2010), FEMS Yeast Res., 10, 917-927.
[Zeng 2017] Zeng, J.; Deng, S.; Wang, Y.; Li, P.; Tang, L.; Pang, Y. Specific inhibition of acyl-CoA oxidase-1 by an acetylenic acid improves hepatic lipid and reactive oxygen species (ROS) metabolism in rats fed a high fat diet (2017), J. Biol. Chem., 292, 3800-3809 .
[Zhang 2017] Zhang, L.; Li, H.; Gao, L.; Qi, Y.; Fu, W.; Li, X.; Zhou, X.; Gao, Q.; Gao, Z.; Jia, H. Acyl-CoA oxidase 1 is involved in gamma-decalactone release from peach (Prunus persica) fruit (2017), Plant Cell Rep., 36, 829-842 .
[Kong 2017] Kong, F.; Liang, Y.; Legeret, B.; Beyly-Adriano, A.; Blangy, S.; Haslam, R.P.; Napier, J.A.; Beisson, F.; Peltier, G.; Li-Beisson, Y. Chlamydomonas carries out fatty acid beta-oxidation in ancestral peroxisomes using a bona fide acyl-CoA oxidase (2017), Plant J., 90, 358-371 .
[Zhang 2015] Zhang, X.; Feng, L.; Chinta, S.; Singh, P.; Wang, Y.; Nunnery, J.K.; Butcher, R.A. Acyl-CoA oxidase complexes control the chemical message produced by Caenorhabditis elegans (2015), Proc. Natl. Acad. Sci. USA, 112, 3955-3960 .
[Deng 2018] Deng, S.; Li, P.; Wang, Y.; Zeng, J. tyrosine residues 232 and 401 play a critical role in the binding of the cofactor FAD of acyl-CoA oxidase (2018), Appl. Biochem. Biotechnol., 185, 875-883 .
[Kim 2018a] Kim, S.; Kim, K.J. Structural insight into the substrate specificity of acyl-CoA oxidase1 from Yarrowia lipolytica for short-chain dicarboxylyl-CoAs (2018), Biochem. Biophys. Res. Commun., 495, 1628-1634 .
[Ferdinandusse 2018] Ferdinandusse, S.; Denis, S.; van Roermund, C.W.T.; Preece, M.A.; Koster, J.; Ebberink, M.S.; Waterham, H.R.; Wanders, R.J.A. A novel case of ACOX2 deficiency leads to recognition of a third human peroxisomal acyl-CoA oxidase (2018), Biochim. Biophys. Acta Mol. Basis Dis., 1864, 952-958 .
[Kim 2018b] Kim, S.; Kim, K.J. Crystal structure of acyl-CoA oxidase 3 from Yarrowia lipolytica with specificity for short-chain acyl-CoA (2018), J. Microbiol. Biotechnol., 28, 597-605 .
[Xin 2019] Xin, Z.; Chen, S.; Ge, L.; Li, X.; Sun, X. The involvement of a herbivore-induced acyl-CoA oxidase gene, CsACX1, in the synthesis of jasmonic acid and its expression in flower opening in tea plant (Camellia sinensis) (2019), Plant Physiol. Biochem., 135, 132-140 .
[Shi 2021] Shi, H.; Huang, X.; Chen, X.; Yang, Y.; Wang, Z.; Yang, Y.; Wu, F.; Zhou, J.; Yao, C.; Ma, G.; Du, A. Acyl-CoA oxidase ACOX-1 interacts with a peroxin PEX-5 to play roles in larval development of Haemonchus contortus (2021), PLoS Pathog., 17, e1009767 .